Caption: Relative abundances of metabolites in the TCA cycle pathway in mock- versus Bt-challenged AECs. The colors of the boxes indicate the associated log2 fold change calculated as (MOI 200, 24 hpe) / (MOI 0, 24 hpe). Metabolites lacking a colored box were not detected. Asterisks indicate significant differences between the compared groups, as determined by t-test. * refers to P-value < 0.05, ** refers to P-value < 0.01, *** refers to P-value < 0.001, and **** refers to P-value < 0.0001
Paper: Metabolomic profiling of Burkholderia thailandensis infection of airway epithelial cells provides insights into potential therapeutic targets. Daniel J. Hicks, et al. mSystems. 2025 Nov;10(11). PMC12625709, F5
Pathway figure: Relative abundances of metabolites in the TCA cycle pathway in mock- versus Bt-challenged AECs
